EC 6.2.1.48: carnitine-CoA ligase (BRENDA)
Reaction: ATP + L-carnitine + CoA = AMP + diphosphate + L-carnitinyl-CoA
Class: Ligases > Forming carbon-sulfur bonds > Acid-thiol ligases
Synonyms: betaine-CoA ligase, caiC
BRENDA pathways: carnitine metabolism
MetaCyc pathways: L-carnitine degradation I

Protein:
- Citrobacter freundii, Malaciobacter marinus, Proteus mirabilis [Kugler 2020]
- caiC (P31552); Escherichia coli [Bernal 2007, Eichler 1994, Bernal 2008]
- caiC (Q8GB18); Proteus sp., Proteus sp. LE138 [Engemann 2005]

Natural substrates and products:
- ATP + crotonobetaine + CoA -> AMP + diphosphate + crotonobetainyl-CoA; Citrobacter freundii, Proteus mirabilis, Malaciobacter marinus [Kugler 2020]
- ATP + gamma-butyrobetaine + CoA -> AMP + diphosphate + gamma-butyrobetainyl-CoA; Citrobacter freundii, Proteus mirabilis, Malaciobacter marinus [Kugler 2020]
- ATP + L-carnitine + CoA -> AMP + diphosphate + L-carnitinyl-CoA; Citrobacter freundii, Proteus mirabilis, Malaciobacter marinus [Kugler 2020]
- ATP + L-carnitine + CoA => AMP + diphosphate + L-carnitinyl-CoA; Escherichia coli [Bernal 2008]

Substrates and products:
- no substrate: glycinebetaine, butanoate, crotonate, gamma-amino-butanoate and gamma-amino-3-hydroxybutanoate. CaiC exhibits an in vitro CoA-transferase-like activity; Escherichia coli [Bernal 2008]
- ATP + crotonobetaine + CoA -> AMP + diphosphate + crotonobetainyl-CoA; Escherichia coli [Bernal 2008]
- ATP + crotonobetaine + CoA => AMP + diphosphate + crotonobetainyl-CoA; Escherichia coli [Bernal 2008]
- ATP + D-carnitine + CoA -> AMP + diphosphate + D-carnitinyl-CoA; Escherichia coli [Bernal 2008]
- ATP + D-carnitine + CoA => AMP + diphosphate + D-carnitinyl-CoA; Escherichia coli [Bernal 2008]
- ATP + gamma-butyrobetaine + CoA -> AMP + diphosphate + gamma-butyrobetainyl-CoA; Escherichia coli [Bernal 2008]
- ATP + gamma-butyrobetaine + CoA => AMP + diphosphate + gamma-butyrobetainyl-CoA; Escherichia coli [Bernal 2008]
- ATP + L-carnitine + CoA -> AMP + diphosphate + L-carnitinyl-CoA; Escherichia coli [Bernal 2008]

Function:
- evolution (this enzyme is conserved not only in the order Enterobacterales but also in Epsilonproteobacteria); Citrobacter freundii, Proteus mirabilis, Malaciobacter marinus [Kugler 2020]
- metabolism (the enzyme is involved in carnitine metabolism); Citrobacter freundii, Proteus mirabilis, Malaciobacter marinus [Kugler 2020]
- physiological function (enzyme is part of the caiTABCDE operon necessary for carnitine metabolism); Escherichia coli [Eichler 1994]
- physiological function (enzyme is part of the caiTABCDEF operon. The caiA gene product is a crotonobetainyl-CoA reductase catalysing the irreversible reduction of crotonobetainyl-CoA to gamma-butyrobetainyl-CoA. CaiB acts as betainyl-CoA transferase specific for carnitine, crotonobetaine, gamma-butyrobetaine and its CoA derivatives. CaiD is a crotonobetainyl-CoA hydratase, and CaiC is suggested to be a betainyl-CoA ligase); Proteus sp. [Engemann 2005]
- physiological function (overexpression of CaiC in Escherichia coli enhances the biotransformation of crotonobetaine to L-carnitine nearly 20fold, the yield reaching up to 30% (with growing cells). Higher yields are obtained using resting cells (up to 60%), even when D-carnitine is used as substrate); Escherichia coli [Bernal 2008]
- physiological function (the overexpression of CaiB (CoA-transferase) and CaiC (CoA-ligase) leads to an increase in L-carnitine production. Under optimal concentrations of inducer and fumarate (used as electron acceptors), yields reach 10- and 50fold, respectively, that obtained for the wild type strain. Low levels of coenzyme A limits the activity of these two enzymes); Escherichia coli [Bernal 2007]

Expression:
- the caiTABCDE operon is transcribed during anaerobic growth in the presence of carnitine; Escherichia coli [Eichler 1994]

Subunits:
- x * 58600, calculated; Proteus sp. [Engemann 2005]
- x * 59311, calculated; Escherichia coli [Eichler 1994]

Molecular weight:
- 58600 Da; Proteus sp. [Engemann 2005]
- 59311 Da; Escherichia coli [Eichler 1994]

Cloning:
- expressed in Escherichia coli; Escherichia coli [Bernal 2008]
- expression in Escherichia coli; Escherichia coli [Bernal 2008]
- the biosensing Escherichia coli BW25113 DELTAcai-f ix (Sensor1) strains are assayed by transformation with a vector expressing homologous CaiC variants; Citrobacter freundii, Malaciobacter marinus, Proteus mirabilis [Kugler 2020]

Names used:
- betaine-CoA ligase; Escherichia coli [Bernal 2008]
- betaine:CoA ligase; Citrobacter freundii, Proteus mirabilis, Malaciobacter marinus [Kugler 2020]
- caiC; Proteus sp., Escherichia coli, Citrobacter freundii, Proteus mirabilis, Malaciobacter marinus [Engemann 2005, Eichler 1994, Bernal 2008, Kugler 2020]
- crotonobetaine-CoA ligase; Citrobacter freundii, Proteus mirabilis, Malaciobacter marinus [Kugler 2020]

References:
[Engemann 2005] Engemann, C.; Elssner, T.; Pfeifer, S.; Krumbholz, C.; Maier, T.; Kleber, H.P. Identification and functional characterisation of genes and corresponding enzymes involved in carnitine metabolism of Proteus sp. (2005), Arch. Microbiol., 183, 176-189.
[Bernal 2007] Bernal, V.; Masdemont, B.; Arense, P.; Canovas, M.; Iborra, J.L. Redirecting metabolic fluxes through cofactor engineering: Role of CoA-esters pool during L(-)-carnitine production by Escherichia coli (2007), J. Biotechnol., 132, 110-117.
[Eichler 1994] Eichler, K.; Bourgis, F.; Buchet, A.; Kleber, H.P.; Mandrand-Berthelot, M.A. Molecular characterization of the cai operon necessary for carnitine metabolism in Escherichia coli (1994), Mol. Microbiol., 13, 775-786.
[Bernal 2008] Bernal, V.; Arense, P.; Blatz, V.; Mandrand-Berthelot, M.A.; Canovas, M.; Iborra, J.L. Role of betaine:CoA ligase (CaiC) in the activation of betaines and the transfer of coenzyme A in Escherichia coli (2008), J. Appl. Microbiol., 105, 42-50.
[Kugler 2020] Kugler, P.; Froehlich, D.; Wendisch, V.F. Development of a biosensor for crotonobetaine-CoA ligase screening based on the elucidation of Escherichia coli carnitine metabolism (2020), ACS Synth. Biol., 9, 2460-2471.